PathWhiz transport with no transporter recorded (Bos taurus)

PE(18:1(9Z)/20:1(11Z)): Mitochondrial Inner Membrane => Mitochondrial membrane
PE(18:1(9Z)/20:1(11Z)): Endoplasmic Reticulum Membrane => Mitochondrial membrane
PC(18:1(9Z)/20:1(11Z)): Endoplasmic Reticulum Membrane <=> Mitochondrial membrane
PE(18:1(9Z)/20:2(11Z,14Z)): Mitochondrial Inner Membrane => Mitochondrial membrane
PE(18:1(9Z)/20:2(11Z,14Z)): Endoplasmic Reticulum Membrane => Mitochondrial membrane
PC(18:1(9Z)/20:2(11Z,14Z)): Endoplasmic Reticulum Membrane <=> Mitochondrial membrane
PE(18:1(9Z)/20:3(5Z,8Z,11Z)): Mitochondrial Inner Membrane => Mitochondrial membrane
PE(18:1(9Z)/20:3(5Z,8Z,11Z)): Endoplasmic Reticulum Membrane => Mitochondrial membrane
PC(18:1(9Z)/20:3(5Z,8Z,11Z)): Endoplasmic Reticulum Membrane <=> Mitochondrial membrane
PE(18:1(9Z)/20:3(8Z,11Z,14Z)): Mitochondrial Inner Membrane => Mitochondrial membrane
PE(18:1(9Z)/20:3(8Z,11Z,14Z)): Endoplasmic Reticulum Membrane => Mitochondrial membrane
PC(18:1(9Z)/20:3(8Z,11Z,14Z)): Endoplasmic Reticulum Membrane <=> Mitochondrial membrane
PE(18:1(9Z)/20:4(5Z,8Z,11Z,14Z)): Mitochondrial Inner Membrane => Mitochondrial membrane
PE(18:1(9Z)/20:4(5Z,8Z,11Z,14Z)): Endoplasmic Reticulum Membrane => Mitochondrial membrane
PC(18:1(9Z)/20:4(5Z,8Z,11Z,14Z)): Endoplasmic Reticulum Membrane <=> Mitochondrial membrane
PE(18:1(9Z)/20:4(8Z,11Z,14Z,17Z)): Mitochondrial Inner Membrane => Mitochondrial membrane
PE(18:1(9Z)/20:4(8Z,11Z,14Z,17Z)): Endoplasmic Reticulum Membrane => Mitochondrial membrane
PC(18:1(9Z)/20:4(8Z,11Z,14Z,17Z)): Endoplasmic Reticulum Membrane <=> Mitochondrial membrane
PE(18:1(9Z)/20:5(5Z,8Z,11Z,14Z,17Z)): Mitochondrial Inner Membrane => Mitochondrial membrane
PE(18:1(9Z)/20:5(5Z,8Z,11Z,14Z,17Z)): Endoplasmic Reticulum Membrane => Mitochondrial membrane
PC(18:1(9Z)/20:5(5Z,8Z,11Z,14Z,17Z)): Endoplasmic Reticulum Membrane <=> Mitochondrial membrane
PE(18:1(9Z)/22:0): Mitochondrial Inner Membrane => Mitochondrial membrane
PE(18:1(9Z)/22:0): Endoplasmic Reticulum Membrane => Mitochondrial membrane
PC(18:1(9Z)/22:0): Endoplasmic Reticulum Membrane <=> Mitochondrial membrane
PE(18:1(9Z)/22:1(13Z)): Mitochondrial Inner Membrane => Mitochondrial membrane
PE(18:1(9Z)/22:1(13Z)): Endoplasmic Reticulum Membrane => Mitochondrial membrane
PC(18:1(9Z)/22:1(13Z)): Endoplasmic Reticulum Membrane <=> Mitochondrial membrane
PE(18:1(9Z)/22:2(13Z,16Z)): Mitochondrial Inner Membrane => Mitochondrial membrane
PE(18:1(9Z)/22:2(13Z,16Z)): Endoplasmic Reticulum Membrane => Mitochondrial membrane
PC(18:1(9Z)/22:2(13Z,16Z)): Endoplasmic Reticulum Membrane <=> Mitochondrial membrane
PE(18:1(9Z)/22:4(7Z,10Z,13Z,16Z)): Mitochondrial Inner Membrane => Mitochondrial membrane
PE(18:1(9Z)/22:4(7Z,10Z,13Z,16Z)): Endoplasmic Reticulum Membrane => Mitochondrial membrane
PC(18:1(9Z)/22:4(7Z,10Z,13Z,16Z)): Endoplasmic Reticulum Membrane <=> Mitochondrial membrane
PE(18:1(9Z)/22:5(4Z,7Z,10Z,13Z,16Z)): Mitochondrial Inner Membrane => Mitochondrial membrane
PE(18:1(9Z)/22:5(4Z,7Z,10Z,13Z,16Z)): Endoplasmic Reticulum Membrane => Mitochondrial membrane
PC(18:1(9Z)/22:5(4Z,7Z,10Z,13Z,16Z)): Endoplasmic Reticulum Membrane <=> Mitochondrial membrane
PE(18:1(9Z)/22:5(7Z,10Z,13Z,16Z,19Z)): Mitochondrial Inner Membrane => Mitochondrial membrane
PE(18:1(9Z)/22:5(7Z,10Z,13Z,16Z,19Z)): Endoplasmic Reticulum Membrane => Mitochondrial membrane
PC(18:1(9Z)/22:5(7Z,10Z,13Z,16Z,19Z)): Endoplasmic Reticulum Membrane <=> Mitochondrial membrane
PE(18:1(9Z)/22:6(4Z,7Z,10Z,13Z,16Z,19Z)): Mitochondrial Inner Membrane => Mitochondrial membrane
PE(18:1(9Z)/22:6(4Z,7Z,10Z,13Z,16Z,19Z)): Endoplasmic Reticulum Membrane => Mitochondrial membrane
PC(18:1(9Z)/22:6(4Z,7Z,10Z,13Z,16Z,19Z)): Endoplasmic Reticulum Membrane <=> Mitochondrial membrane
PE(18:1(9Z)/24:0): Mitochondrial Inner Membrane => Mitochondrial membrane
PE(18:1(9Z)/24:0): Endoplasmic Reticulum Membrane => Mitochondrial membrane
PC(18:1(9Z)/24:0): Endoplasmic Reticulum Membrane <=> Mitochondrial membrane
PE(18:1(9Z)/24:1(15Z)): Mitochondrial Inner Membrane => Mitochondrial membrane
PE(18:1(9Z)/24:1(15Z)): Endoplasmic Reticulum Membrane => Mitochondrial membrane
PC(18:1(9Z)/24:1(15Z)): Endoplasmic Reticulum Membrane <=> Mitochondrial membrane
PE(18:2(9Z,12Z)/18:2(9Z,12Z)): Mitochondrial Inner Membrane => Mitochondrial membrane
PE(18:2(9Z,12Z)/18:2(9Z,12Z)): Endoplasmic Reticulum Membrane => Mitochondrial membrane
PC(18:2(9Z,12Z)/18:2(9Z,12Z)): Endoplasmic Reticulum Membrane <=> Mitochondrial membrane
PE(18:2(9Z,12Z)/18:3(6Z,9Z,12Z)): Mitochondrial Inner Membrane => Mitochondrial membrane
PE(18:2(9Z,12Z)/18:3(6Z,9Z,12Z)): Endoplasmic Reticulum Membrane => Mitochondrial membrane
PC(18:2(9Z,12Z)/18:3(6Z,9Z,12Z)): Endoplasmic Reticulum Membrane <=> Mitochondrial membrane
PE(18:2(9Z,12Z)/18:3(9Z,12Z,15Z)): Mitochondrial Inner Membrane => Mitochondrial membrane
PE(18:2(9Z,12Z)/18:3(9Z,12Z,15Z)): Endoplasmic Reticulum Membrane => Mitochondrial membrane
PC(18:2(9Z,12Z)/18:3(9Z,12Z,15Z)): Endoplasmic Reticulum Membrane <=> Mitochondrial membrane
PE(18:2(9Z,12Z)/18:4(6Z,9Z,12Z,15Z)): Mitochondrial Inner Membrane => Mitochondrial membrane
PE(18:2(9Z,12Z)/18:4(6Z,9Z,12Z,15Z)): Endoplasmic Reticulum Membrane => Mitochondrial membrane
PC(18:2(9Z,12Z)/18:4(6Z,9Z,12Z,15Z)): Endoplasmic Reticulum Membrane <=> Mitochondrial membrane
PE(18:2(9Z,12Z)/20:0): Mitochondrial Inner Membrane => Mitochondrial membrane
PE(18:2(9Z,12Z)/20:0): Endoplasmic Reticulum Membrane => Mitochondrial membrane
PC(18:2(9Z,12Z)/20:0): Endoplasmic Reticulum Membrane <=> Mitochondrial membrane
PE(18:2(9Z,12Z)/20:1(11Z)): Mitochondrial Inner Membrane => Mitochondrial membrane
PE(18:2(9Z,12Z)/20:1(11Z)): Endoplasmic Reticulum Membrane => Mitochondrial membrane
PC(18:2(9Z,12Z)/20:1(11Z)): Endoplasmic Reticulum Membrane <=> Mitochondrial membrane
PE(18:2(9Z,12Z)/20:2(11Z,14Z)): Mitochondrial Inner Membrane => Mitochondrial membrane
PE(18:2(9Z,12Z)/20:2(11Z,14Z)): Endoplasmic Reticulum Membrane => Mitochondrial membrane
PC(18:2(9Z,12Z)/20:2(11Z,14Z)): Endoplasmic Reticulum Membrane <=> Mitochondrial membrane
PE(18:2(9Z,12Z)/20:3(5Z,8Z,11Z)): Mitochondrial Inner Membrane => Mitochondrial membrane
PE(18:2(9Z,12Z)/20:3(5Z,8Z,11Z)): Endoplasmic Reticulum Membrane => Mitochondrial membrane
PC(18:2(9Z,12Z)/20:3(5Z,8Z,11Z)): Endoplasmic Reticulum Membrane <=> Mitochondrial membrane
PE(18:2(9Z,12Z)/20:3(8Z,11Z,14Z)): Mitochondrial Inner Membrane => Mitochondrial membrane
PE(18:2(9Z,12Z)/20:3(8Z,11Z,14Z)): Endoplasmic Reticulum Membrane => Mitochondrial membrane
PC(18:2(9Z,12Z)/20:3(8Z,11Z,14Z)): Endoplasmic Reticulum Membrane <=> Mitochondrial membrane
PE(18:2(9Z,12Z)/20:4(5Z,8Z,11Z,14Z)): Mitochondrial Inner Membrane => Mitochondrial membrane
PE(18:2(9Z,12Z)/20:4(5Z,8Z,11Z,14Z)): Endoplasmic Reticulum Membrane => Mitochondrial membrane
PC(18:2(9Z,12Z)/20:4(5Z,8Z,11Z,14Z)): Endoplasmic Reticulum Membrane <=> Mitochondrial membrane
PE(18:2(9Z,12Z)/20:4(8Z,11Z,14Z,17Z)): Mitochondrial Inner Membrane => Mitochondrial membrane
PE(18:2(9Z,12Z)/20:4(8Z,11Z,14Z,17Z)): Endoplasmic Reticulum Membrane => Mitochondrial membrane
PC(18:2(9Z,12Z)/20:4(8Z,11Z,14Z,17Z)): Endoplasmic Reticulum Membrane <=> Mitochondrial membrane
PE(18:2(9Z,12Z)/20:5(5Z,8Z,11Z,14Z,17Z)): Mitochondrial Inner Membrane => Mitochondrial membrane
PE(18:2(9Z,12Z)/20:5(5Z,8Z,11Z,14Z,17Z)): Endoplasmic Reticulum Membrane => Mitochondrial membrane
PC(18:2(9Z,12Z)/20:5(5Z,8Z,11Z,14Z,17Z)): Endoplasmic Reticulum Membrane <=> Mitochondrial membrane
PE(18:2(9Z,12Z)/22:0): Mitochondrial Inner Membrane => Mitochondrial membrane
PE(18:2(9Z,12Z)/22:0): Endoplasmic Reticulum Membrane => Mitochondrial membrane
PC(18:2(9Z,12Z)/22:0): Endoplasmic Reticulum Membrane <=> Mitochondrial membrane
PE(18:2(9Z,12Z)/22:1(13Z)): Mitochondrial Inner Membrane => Mitochondrial membrane
PE(18:2(9Z,12Z)/22:1(13Z)): Endoplasmic Reticulum Membrane => Mitochondrial membrane
PC(18:2(9Z,12Z)/22:1(13Z)): Endoplasmic Reticulum Membrane <=> Mitochondrial membrane
PE(18:2(9Z,12Z)/22:2(13Z,16Z)): Mitochondrial Inner Membrane => Mitochondrial membrane
PE(18:2(9Z,12Z)/22:2(13Z,16Z)): Endoplasmic Reticulum Membrane => Mitochondrial membrane
PC(18:2(9Z,12Z)/22:2(13Z,16Z)): Endoplasmic Reticulum Membrane <=> Mitochondrial membrane
PE(18:2(9Z,12Z)/22:4(7Z,10Z,13Z,16Z)): Mitochondrial Inner Membrane => Mitochondrial membrane
PE(18:2(9Z,12Z)/22:4(7Z,10Z,13Z,16Z)): Endoplasmic Reticulum Membrane => Mitochondrial membrane
PC(18:2(9Z,12Z)/22:4(7Z,10Z,13Z,16Z)): Endoplasmic Reticulum Membrane <=> Mitochondrial membrane
PE(18:2(9Z,12Z)/22:5(4Z,7Z,10Z,13Z,16Z)): Mitochondrial Inner Membrane => Mitochondrial membrane
PE(18:2(9Z,12Z)/22:5(4Z,7Z,10Z,13Z,16Z)): Endoplasmic Reticulum Membrane => Mitochondrial membrane
PC(18:2(9Z,12Z)/22:5(4Z,7Z,10Z,13Z,16Z)): Endoplasmic Reticulum Membrane <=> Mitochondrial membrane
PE(18:2(9Z,12Z)/22:5(7Z,10Z,13Z,16Z,19Z)): Mitochondrial Inner Membrane => Mitochondrial membrane